Schematic model for ER stress-induced autophagy in hepatocellular liver carcinoma cells following AS-6 treatment
4-O-Carboxymethyl Ascochlorin Causes ER Stress and Induced Autophagy in Human Hepatocellular Carcinoma Cells. Jeong Han Kang, et al. J Biol Chem. 2012 May 4;287(19):15661-15671. PMC3346088, FIGURE 8

Schematic model for ER stress-induced autophagy in hepatocellular liver carcinoma cells following AS-6 treatment. AS-6 leads to up-regulation of CHOP and induced expression of the ER stress-related proteins, GRP78, PDI, p97, and Lon protease. ER stress decreases the amount of Grp78 available to inhibit the sensor proteins, PERK and IRE1, thus activating PI3K to phosphorylate beclin 1 and initiating an autophagic response. ER stress accompanied by an unfolded protein response also activates autophagosome formation via a pathway dependent on eIF2a and the c-Jun kinase. Both 3-MA and wortmannin inhibit PI3K and block beclin 1 activation () but only 3-MA blocks up-regulation of CHOP during AS-6-mediated ER stress, further evidence that the ER stress is accompanied by an unfolded protein response. Because 3-MA also prevented up-regulation of Grp78, it must inhibit the stress response at a stage upstream of the sensor kinases. Our results suggest that AS-6, a putative agonist of PPARγ, dysregulates protein homeostasis generating ER stress and triggering autophagy.

Candidate Homo sapiens genes, from OCR of the figure and alias matching: MAPK10, MAPK9, HSPA5, MAPK8, ATG5
